# hsa-miR-150-5p

Organism: Homo sapiens
Source: DIANA-TarBase

Experimentally supported targets (91):
- ABHD12 (abhydrolase domain containing 12, lysophospholipase)
- ACO1 (aconitase 1)
- ALDH6A1 (aldehyde dehydrogenase 6 family member A1)
- ARFGEF3 (ARFGEF family member 3)
- ARHGEF3 (Rho guanine nucleotide exchange factor 3)
- ATL2 (atlastin GTPase 2)
- BAX (BCL2 associated X, apoptosis regulator)
- BBOF1 (basal body orientation factor 1)
- C5orf63 (chromosome 5 open reading frame 63)
- CA12 (carbonic anhydrase 12)
- CANX (calnexin)
- CAP1 (cyclase associated actin cytoskeleton regulatory protein 1)
- CD47 (CD47 molecule)
- CEP68 (centrosomal protein 68)
- CEP95 (centrosomal protein 95)
- CERS6 (ceramide synthase 6)
- CFL2 (cofilin 2)
- CHD2 (chromodomain helicase DNA binding protein 2)
- CHTF8 (chromosome transmission fidelity factor 8)
- COPB1 (coat protein complex I subunit beta 1)
- COPB2 (coat protein complex I subunit beta 2)
- CTSZ (cathepsin Z)
- CWF19L1 (CWF19 like cell cycle control factor 1)
- DCTN5 (dynactin subunit 5)
- DDOST (dolichyl-diphosphooligosaccharide--protein glycosyltransferase non-catalytic subunit)
- DLG5 (discs large MAGUK scaffold protein 5)
- DNAH1 (dynein axonemal heavy chain 1)
- DUSP16 (dual specificity phosphatase 16)
- EFHC1 (EF-hand domain containing 1)
- EIF4A1 (eukaryotic translation initiation factor 4A1)
- EIF4E2 (eukaryotic translation initiation factor 4E family member 2)
- EP300 (EP300 lysine acetyltransferase)
- FBXO42 (F-box protein 42)
- FEZ2 (fasciculation and elongation protein zeta 2)
- FGFR1 (fibroblast growth factor receptor 1)
- FUCA1 (alpha-L-fucosidase 1)
- GIGYF2 (GRB10 interacting GYF protein 2)
- GNG11 (G protein subunit gamma 11)
- GPX7 (glutathione peroxidase 7)
- HNRNPC (heterogeneous nuclear ribonucleoprotein C)
- ICE1 (interactor of little elongation complex ELL subunit 1)
- IFFO2 (intermediate filament family orphan 2)
- IRF6 (interferon regulatory factor 6)
- IST1 (IST1 factor associated with ESCRT-III)
- JCHAIN (joining chain of multimeric IgA and IgM)
- LRRC59 (leucine rich repeat containing 59)
- MBNL1 (muscleblind like splicing regulator 1)
- MDM4 (MDM4 regulator of p53)
- MED13 (mediator complex subunit 13)
- MESD (mesoderm development LRP chaperone)
- MICALL1 (MICAL like 1)
- MLXIP (MLX interacting protein)
- MTCL3 (MTCL family member 3)
- NAV1 (neuron navigator 1)
- NBEAL1 (neurobeachin like 1)
- NFASC (neurofascin)
- NPFFR1 (neuropeptide FF receptor 1)
- NUP93 (nucleoporin 93)
- PATL1 (PAT1 homolog 1, processing body mRNA decay factor)
- PDE4DIP (phosphodiesterase 4D interacting protein)
- PITPNA (phosphatidylinositol transfer protein alpha)
- PKM (pyruvate kinase M1/2)
- POU2AF1 (POU class 2 homeobox associating factor 1)
- PTP4A1 (protein tyrosine phosphatase 4A1)
- RAB11FIP1 (RAB11 family interacting protein 1)
- SAR1A (secretion associated Ras related GTPase 1A)
- SDCCAG8 (SHH signaling and ciliogenesis regulator SDCCAG8)
- SEPTIN11 (septin 11)
- SLC6A6 (solute carrier family 6 member 6)
- SLCO3A1 (solute carrier organic anion transporter family member 3A1)
- SMAD3 (SMAD family member 3)
- SNX19 (sorting nexin 19)
- SP1 (Sp1 transcription factor)
- SPARC (secreted protein acidic and cysteine rich)
- SPTB (spectrin beta, erythrocytic)
- SPTBN1 (spectrin beta, non-erythrocytic 1)
- TBC1D23 (TBC1 domain family member 23)
- TEKT3 (tektin 3)
- TGIF1 (TGFB induced factor homeobox 1)
- TMCC3 (transmembrane and coiled-coil domain family 3)
- TMEM184C (transmembrane protein 184C)
- TMEM33 (transmembrane protein 33)
- TNPO2 (transportin 2)
- TSC22D1 (TSC22 domain family member 1)
- VEGFA (vascular endothelial growth factor A)
- XYLT2 (xylosyltransferase 2)
- ZEB1 (zinc finger E-box binding homeobox 1)
- ZKSCAN3 (zinc finger with KRAB and SCAN domains 3)
- ZNF395 (zinc finger protein 395)
- ZNF625 (zinc finger protein 625)
- ZNF791 (zinc finger protein 791)
